Equation: ATP + H2O = ADP + phosphate + H(+)
Participants:
- ATP [ATP(4−)]: CHEBI:30616; formula C10H12N5O13P3, charge -4; SMILES Nc1ncnc2c1ncn2[C@@H]1O[C@H](COP(=O)([O-])OP(=O)([O-])OP(=O)([O-])[O-])[C@@H](O)[C@H]1O
- H2O [water]: CHEBI:15377; formula H2O, charge 0; SMILES O
- ADP [ADP(3−)]: CHEBI:456216; formula C10H12N5O10P2, charge -3; SMILES Nc1ncnc2c1ncn2[C@@H]1O[C@H](COP(=O)([O-])OP(=O)([O-])[O-])[C@@H](O)[C@H]1O
- phosphate [hydrogenphosphate]: CHEBI:43474; formula HO4P, charge -2; SMILES O=P([O-])([O-])O
- H(+) [hydron]: CHEBI:15378; formula H, charge 1; SMILES [H+]
Reaction SMILES (left to right): NC1=NC=NC2=C1N=CN2[C@@H]1O[C@H](COP(=O)([O-])OP(=O)([O-])OP(=O)([O-])[O-])[C@@H](O)[C@H]1O.[H]O[H]>>NC1=NC=NC2=C1N=CN2[C@@H]1O[C@H](COP(=O)([O-])OP(=O)([O-])[O-])[C@@H](O)[C@H]1O.O=P([O-])([O-])O.[H+]
Status: approved, chemically balanced.
Specific form of: a ribonucleoside 5'-triphosphate + H2O = a ribonucleoside 5'-diphosphate + phosphate + H(+) (RHEA:23680)

- Burkholderia vietnamiensis (strain G4 / LMG 22486) (Burkholderia cepacia (strain R1808)): ruvB (A4JBL2; by sequence model)
- Bussuquara virus (BUSV): (Q32ZE0; by similarity)
- Caenorhabditis briggsae: CBG24191 (A8WK63; by similarity); rtel-1 (A8WS58; by sequence model); lonp-1 (A8XFM8; physiological direction left-to-right; by similarity); figl-1 (Q60QD1; by similarity); mcm-6 (Q61J08; physiological direction left-to-right; by similarity); CBG06798 (Q61R02); CBG06022 (Q61SU7)
- Calanus finmarchicus (Calanus tonsus): (Q92192; by similarity)
- Caldicellulosiruptor bescii (strain ATCC BAA-1888 / DSM 6725 / KCTC 15123 / Z-1320) (Anaerocellum thermophilum): ruvB (B9MRB3; by sequence model)
- Caldicellulosiruptor saccharolyticus (strain ATCC 43494 / DSM 8903 / Tp8T 6331): ruvB (A4XJS3; by sequence model)
- Caldivirga maquilingensis (strain ATCC 700844 / DSM 13496 / JCM 10307 / IC-167): hel308 (A8MB76; by sequence model)
- Callithrix jacchus (White-tufted-ear marmoset) (Simia Jacchus): CFTR (Q2QLF9; physiological direction left-to-right; by similarity)
- Camelus dromedarius (Dromedary) (Arabian camel): ACTB (P84336; by similarity)
- Campylobacter concisus (strain 13826): ruvB (A7ZEM1; by sequence model)
- Campylobacter curvus (strain 525.92): ruvB (A7GZP9; by sequence model)
- Campylobacter fetus subsp. fetus (strain 82-40): ruvB (A0RN84; by sequence model)
- Campylobacter hominis (strain ATCC BAA-381 / DSM 21671 / CCUG 45161 / LMG 19568 / NCTC 13146 / CH001A): ruvB (A7I1C5; by sequence model)
- Campylobacter jejuni (strain RM1221): ruvB (Q5HT48; by sequence model)
- Campylobacter jejuni subsp. doylei (strain ATCC BAA-1458 / RM4099 / 269.97): ruvB (A7H1X6; by sequence model)
- Campylobacter jejuni subsp. jejuni serotype O:23/36 (strain 81-176): ruvB (A1W0X9; by sequence model)
- Campylobacter jejuni subsp. jejuni serotype O:6 (strain 81116 / NCTC 11828): ruvB (A8FN42; by sequence model)
- Campylobacter lari (strain RM2100 / D67 / ATCC BAA-1060): ruvB (B9KDF4; by sequence model)
- Canary circovirus (CaCV): Rep (Q912W1)
- Candida albicans (Yeast): ACT1 (P14235; by similarity)
- Candida albicans (strain SC5314 / ATCC MYA-2876) (Yeast): CEF3 (P25997; by similarity); TIF1 (P87206); INO80 (Q59KI4; by similarity); DBP2 (Q59LU0); DBP6 (Q59MW2); SPB4 (Q59N29; by similarity); DBP8 (Q59PR3); PIF1 (Q59RQ0; by sequence model); DBP7 (Q59S50); MRH4 (Q59S59); SUV3 (Q59TB2); SWR1 (Q59U81; by similarity); PRP28 (Q59W52); MAK5 (Q59ZH9); RVB1 (Q5A0W7); MPH1 (Q5A1A0; by similarity); DED1 (Q5A4E2); DBP9 (Q5A4P9); FAL1 (Q5A9Z6); DHH1 (Q5AAW3); DRS1 (Q5ACK7); RRP3 (Q5ACU6; by similarity); RAD5 (Q5ACX1; physiological direction left-to-right; by similarity); CHL1 (Q5AD67; by similarity); PRP5 (Q5ADL0); DBP4 (Q5AF95); RVB2 (Q5AGZ9); DBP5 (Q5AJD0); HAS1 (Q5AK59); DBP10 (Q5ANB2); MSS116 (Q5APM7); DBP3 (Q5APT8); HBR1 (Q8TG40; by sequence model); CHR1 (Q9Y7C4)
- Candida albicans (strain WO-1) (Yeast): SSB1 (P87222; by similarity)
- Candida dubliniensis (strain CD36 / ATCC MYA-646 / CBS 7987 / NCPF 3949 / NRRL Y-17841) (Yeast): ACT1 (Q9UVZ8; by similarity)
- Candida glabrata (strain ATCC 2001 / BCRC 20586 / JCM 3761 / NBRC 0622 / NRRL Y-65 / CBS 138) (Yeast) (Nakaseomyces glabratus): TEF3 (O93796; by similarity); ACT1 (P60009; by similarity); HAS1 (Q6FIL3); FAL1 (Q6FJG1); MRH4 (Q6FJJ8); SWR1 (Q6FK48; by similarity); DBP5 (Q6FKN8); SPB4 (Q6FKS8; by similarity); CHL1 (Q6FKT4; by similarity); SUB2 (Q6FL17); DBP2 (Q6FLF3); PRP28 (Q6FM43); PRP5 (Q6FML5); ROK1 (Q6FN65); DBP10 (Q6FNA2); RRP3 (Q6FNK8; by similarity); DBP1 (Q6FP38); MPH1 (Q6FPQ3; by similarity); DBP4 (Q6FPT7); TIF1 (Q6FQQ6); DHH1 (Q6FQU5); DBP8 (Q6FQZ0); DBP3 (Q6FS54); RVB2 (Q6FSF1); DBP6 (Q6FST5); LHS1 (Q6FU50); RVB1 (Q6FU78); MSS116 (Q6FU81); DBP9 (Q6FUA6); INO80 (Q6FV37; by similarity); DRS1 (Q6FW42); KAR2 (Q6FW50; by similarity); PEX6 (Q6FW67; physiological direction left-to-right; by similarity); MAK5 (Q6FY67); RAD5 (Q6FY76; physiological direction left-to-right; by similarity); SSB1 (Q876N3; by similarity); DED1 (Q8TFK8); DBP7 (Q8TFL3)
- Canine oral papillomavirus (strain Y62) (COPV): E1 (Q89536; by sequence model)
- Canine parvovirus type 2 (isolate Dog/United States/CPV-N/1978) (CPV-2): NS1 (P12929; by similarity)
- Carassius auratus (Goldfish): acta1 (P49055; by similarity)
- Carboxydothermus hydrogenoformans (strain ATCC BAA-161 / DSM 6008 / Z-2901): addA (Q3AA35; by sequence model); ruvB (Q3ABY0; by sequence model)
- Carollia perspicillata (Seba's short-tailed bat): CFTR (Q2QLC5; physiological direction left-to-right; by similarity)
- Catharanthus roseus (Madagascar periwinkle) (Vinca rosea): (P85441)
- Caulobacter sp. (strain K31): ruvB (B0SUN9; by sequence model)
- Caulobacter vibrioides (strain ATCC 19089 / CIP 103742 / CB 15) (Caulobacter crescentus): uup (Q45978; by sequence model); ruvB (Q9A3G8; by sequence model)
- Caulobacter vibrioides (strain NA1000 / CB15N) (Caulobacter crescentus): ruvB (B8H454; by sequence model)
- Cavia porcellus (Guinea pig): CFTR (Q00552; physiological direction left-to-right; by similarity); ACTB (Q71FK5; by similarity); DDX6 (Q9WTM2; by similarity)
- Cellvibrio japonicus (strain Ueda107) (Pseudomonas fluorescens subsp. cellulosa): ruvB (B3PB59; by sequence model)
- Cereibacter sphaeroides (strain ATCC 17023 / DSM 158 / JCM 6121 / CCUG 31486 / LMG 2827 / NBRC 12203 / NCIMB 8253 / ATH 2.4.1.) (Rhodobacter sphaeroides): rho (P52156; by sequence model); ruvB (Q3J0F8; by sequence model)
- Cereibacter sphaeroides (strain ATCC 17025 / ATH 2.4.3) (Rhodobacter sphaeroides): ruvB (A4WRX0; by sequence model)
- Cereibacter sphaeroides (strain ATCC 17029 / ATH 2.4.9) (Rhodobacter sphaeroides): ruvB (A3PLU2; by sequence model)
- Cereibacter sphaeroides (strain KD131 / KCTC 12085) (Rhodobacter sphaeroides): ruvB (B9KKV4; by sequence model)
- Chaetomium globosum (strain ATCC 6205 / CBS 148.51 / DSM 1962 / NBRC 6347 / NRRL 1970) (Soil fungus): DRS1 (P0C2N7); HAS1 (Q2GMX1); DHH1 (Q2GQ93); DBP3 (Q2GUI4); SPB4 (Q2GV49; by similarity); FAL1 (Q2GWJ5); DBP7 (Q2GZU7); KU70 (Q2H0I3); DBP10 (Q2H0R2); RRP3 (Q2H1Q8; by similarity); DBP4 (Q2H2J1); SUB2 (Q2H4D0); MRH4 (Q2H679); KU80 (Q2H6C5); DBP2 (Q2H720); PRP5 (Q2HAD8); DED1 (Q2HBE7); ROK1 (Q2HCV7); PRP28 (Q2HEB0); TIF1 (Q2HFP1); MPH1 (Q2HG76; by similarity); DBP5 (Q2HGF7)
- Chelativorans sp. (strain BNC1): ruvB (Q11DH7; by sequence model)
- Chikungunya virus (strain 37997) (CHIKV): (Q5XXP4; by similarity)
- Chionoecetes opilio (Atlantic snow crab) (Cancer opilio): (P86700; by similarity)
- Chlamydia abortus (strain DSM 27085 / S26/3) (Chlamydophila abortus): ruvB (Q5L686; by sequence model)
- Chlamydia caviae (strain ATCC VR-813 / DSM 19441 / 03DC25 / GPIC) (Chlamydophila caviae): ruvB (Q823K4; by sequence model)
- Chlamydia felis (strain Fe/C-56) (Chlamydophila felis): ruvB (Q254B4; by sequence model)
- Chlamydia muridarum (strain MoPn / Nigg): TC_A03 (Q46437; by similarity); ruvB (Q9PKZ8; by sequence model); priA (Q9PLE5; by sequence model); recB (Q9PLT8; by sequence model)
- Chlamydia pneumoniae (Chlamydophila pneumoniae): priA (Q9Z6Y2; by sequence model); recB (Q9Z7G7; by sequence model); ruvB (Q9Z8F3; by sequence model)
- Chlamydia psittaci (Chlamydophila psittaci): (Q46259; by similarity)
- Chlamydia trachomatis: (P0CE16; by similarity)
- Chlamydia trachomatis serovar A (strain ATCC VR-571B / DSM 19440 / HAR-13): ruvB (Q3KMY1; by sequence model)
- Chlamydia trachomatis serovar D (strain ATCC VR-885 / DSM 19411 / UW-3/Cx): ruvB (O84044; by sequence model); recB (O84645; by sequence model); priA (O84783; by sequence model)
- Chlamydia trachomatis serovar L2 (strain ATCC VR-902B / DSM 19102 / 434/Bu): ruvB (B0B9E8; by sequence model); pL2-03 (B0BCM3; by similarity)
- Chlamydia trachomatis serovar L2b (strain UCH-1/proctitis): ruvB (B0BB27; by sequence model)
- Chlamydomonas reinhardtii (Chlamydomonas smithii): (P53498; by similarity)
- Chlorobaculum parvum (strain DSM 263 / NCIMB 8327) (Chlorobium vibrioforme subsp. thiosulfatophilum): ruvB (B3QM27; by sequence model)
- Chlorobaculum tepidum (strain ATCC 49652 / DSM 12025 / NBRC 103806 / TLS) (Chlorobium tepidum): ruvB (Q8KC00; by sequence model)
- Chlorobium chlorochromatii (strain CaD3): ruvB (Q3APQ7; by sequence model)
- Chlorobium limicola (strain DSM 245 / NBRC 103803 / 6330): ruvB (B3EH23; by sequence model)
- Chlorobium luteolum (strain DSM 273 / BCRC 81028 / 2530) (Pelodictyon luteolum): ruvB (Q3B2F8; by sequence model)
- Chlorobium phaeobacteroides (strain DSM 266 / SMG 266 / 2430): ruvB (A1BDZ8; by sequence model)
- Chlorobium phaeovibrioides (strain DSM 265 / 1930) (Prosthecochloris vibrioformis (strain DSM 265)): ruvB (A4SG11; by sequence model)
- Chlorocebus aethiops (Green monkey) (Cercopithecus aethiops): CFTR (Q2IBA1; physiological direction left-to-right; by similarity); ACTB (Q76N69; by similarity)
- Chlorocebus pygerythrus (Vervet monkey) (Cercopithecus pygerythrus): ACTB (P84856; by similarity)
- Chloroflexus aggregans (strain MD-66 / DSM 9485): ruvB (B8G5S6; by sequence model)
- Chloroflexus aurantiacus (strain ATCC 29364 / DSM 637 / Y-400-fl): ruvB (B9LBR4; by sequence model)
- Chloroflexus aurantiacus (strain ATCC 29366 / DSM 635 / J-10-fl): ruvB (A9WHF8; by sequence model)
- Chondrus crispus (Carrageen Irish moss) (Polymorpha crispa): AC (P53499; by similarity)
- Christiangramia forsetii (strain DSM 17595 / CGMCC 1.15422 / KT0803) (Gramella forsetii): ruvB (A0LXR1; by sequence model)
- Chromobacterium violaceum (strain ATCC 12472 / DSM 30191 / JCM 1249 / CCUG 213 / NBRC 12614 / NCIMB 9131 / NCTC 9757 / MK): ruvB (Q7NQC5; by sequence model); rho (Q7NXP1; by sequence model)
- Chromohalobacter israelensis (strain ATCC BAA-138 / DSM 3043 / CIP 106854 / NCIMB 13768 / 1H11) (Chromohalobacter salexigens): ruvB (Q1QWF8; by sequence model)
- Chrysanthemum virus B (CVB): (P37987)
- Ciona savignyi (Pacific transparent sea squirt): (O15998; by similarity)
- Citrifermentans bemidjiense (strain ATCC BAA-1014 / DSM 16622 / JCM 12645 / Bem) (Geobacter bemidjiensis): ruvB (B5EAH3; by sequence model)
- Citrobacter freundii: pduG (B1VB67; by similarity); pduH (B1VB68; by similarity)
- Citrobacter koseri (strain ATCC BAA-895 / CDC 4225-83 / SGSC4696): rhlB (A8ACT3; by sequence model); ruvB (A8AFI1; by sequence model)
- Citrus leaf blotch virus (isolate Nagami kumquat/France/SRA-153/1984) (CLBV): ORF1 (Q91QZ3)
- Citrus leprosis virus C (isolate Citrus sinesis/Brazil/Cordeiropolis/2003) (CiLV-C): (Q1KZ59)
- Classical swine fever virus (strain Alfort/Tuebingen) (CSFV) (Hog cholera virus): (P19712)
- Classical swine fever virus (strain Brescia) (CSFV) (Hog cholera virus): (P21530)
- Clavibacter michiganensis subsp. michiganensis (strain NCPPB 382): ruvB (A5CS06; by sequence model)
- Clostridioides difficile (strain 630) (Peptoclostridium difficile): spoIVA (Q182W3; by similarity); ruvB (Q183N8; by sequence model); addA (Q18AN9; by sequence model)
- Clostridium acetobutylicum (strain ATCC 824 / DSM 792 / JCM 1419 / IAM 19013 / LMG 5710 / NBRC 13948 / NRRL B-527 / VKM B-1787 / 2291 / W): ruvB (Q97GT1; by sequence model); addA (Q97GV3; by sequence model)
- Clostridium beijerinckii (strain ATCC 51743 / NCIMB 8052) (Clostridium acetobutylicum): addA (A6LPC4; by sequence model); ruvB (A6LTM7; by sequence model)
- Clostridium botulinum (strain 657 / Type Ba4): ruvB (C3KTD2; by sequence model); addA (C3L047; by sequence model)
- Clostridium botulinum (strain ATCC 19397 / Type A): addA (A7FPG0; by sequence model); ruvB (A7FY19; by sequence model)
- Clostridium botulinum (strain Alaska E43 / Type E3): addA (B2UX57; by sequence model); ruvB (B2V338; by sequence model)
- Clostridium botulinum (strain Eklund 17B / Type B): addA (B2THC8; by sequence model); ruvB (B2TMZ2; by sequence model)
- Clostridium botulinum (strain Hall / ATCC 3502 / NCTC 13319 / Type A): addA (A5HYY0; by sequence model); ruvB (A5I6F1; by sequence model)
- Clostridium botulinum (strain Kyoto / Type A2): ruvB (C1FKG1; by sequence model); addA (C1FSA8; by sequence model)
- Clostridium botulinum (strain Langeland / NCTC 10281 / Type F): addA (A7GAJ8; by sequence model); ruvB (A7GHT8; by sequence model)
- Clostridium botulinum (strain Loch Maree / Type A3): addA (B1KUZ8; by sequence model); ruvB (B1L0B2; by sequence model)
- Clostridium botulinum (strain Okra / Type B1): addA (B1IEN0; by sequence model); ruvB (B1IMF3; by sequence model)
- Clostridium kluyveri (strain ATCC 8527 / DSM 555 / NBRC 12016 / NCIMB 10680 / K1): ruvB (A5N206; by sequence model); addA (A5N628; by sequence model)
- Clostridium kluyveri (strain NBRC 12016): addA (B9DZK4; by sequence model); ruvB (B9E5Q8; by sequence model)
- Clostridium novyi (strain NT): addA (A0PY67; by sequence model); ruvB (A0PZV4; by sequence model)
- Clostridium perfringens (strain 13 / Type A): ruvB (Q8XJ14; by sequence model); addA (Q8XPE2; by sequence model)
- Clostridium perfringens (strain ATCC 13124 / DSM 756 / JCM 1290 / NCIMB 6125 / NCTC 8237 / Type A): ruvB (Q0TP13; by sequence model); addA (Q0TV46; by sequence model)
- Clostridium perfringens (strain SM101 / Type A): ruvB (Q0SRN3; by sequence model); addA (Q0SWW4; by sequence model)
- Clostridium tetani (strain Massachusetts / E88): ruvB (Q891Z8; by sequence model)
- Coccidioides immitis (strain RS) (Valley fever fungus): PRP5 (Q1DHB2); SUB2 (Q1DI07); DED1 (Q1DJF0); PRP28 (Q1DMX8); DBP2 (Q1DP69); TIF1 (Q1DQ20); FAL1 (Q1DTB3); KU70 (Q1DU75); INO80 (Q1DUF9; by similarity); DBP9 (Q1DWF4); MPH1 (Q1DY43; by similarity); DBP3 (Q1DZK8); DBP8 (Q1E0Z3); RRP3 (Q1E1N5; by similarity); SPB4 (Q1E1R7; by similarity); DRS1 (Q1E2B2); ROK1 (Q1E306); DHH1 (Q1E5R1); CHL1 (Q1E5T3; by similarity); KU80 (Q1E6K9); MAK5 (Q1E7Y4); MRH4 (Q1E9B7); DBP7 (Q1E9T9); HAS1 (Q1EA54); DBP4 (Q1EB31); DBP10 (Q1EB38); DBP5 (Q1EB85)
- Coleochaete scutata: (O65315; by similarity)
- Colletotrichum orbiculare (strain 104-T / ATCC 96160 / CBS 514.97 / LARS 414 / MAFF 240422) (Cucumber anthracnose fungus) (Colletotrichum lagenarium): PEX6 (Q9C1E9; physiological direction left-to-right; by similarity)
- Colobus guereza (Mantled guereza) (Eastern black-and-white colobus monkey): CFTR (Q07DY5; physiological direction left-to-right; by similarity)
- Colwellia psychrerythraea (strain 34H / ATCC BAA-681) (Vibrio psychroerythus): ruvB (Q483C4; by sequence model)
- Coprinopsis cinerea (strain Okayama-7 / 130 / ATCC MYA-4618 / FGSC 9003) (Inky cap fungus) (Hormographiella aspergillata): ACT1 (Q9UVX4; by similarity)
- Corylus avellana (European hazel) (Corylus maxima): (Q9FSY7; by similarity)
- Corynebacterium aurimucosum (strain ATCC 700975 / DSM 44827 / CIP 107346 / CN-1) (Corynebacterium nigricans): ruvB (C3PGQ6; by sequence model)
- Corynebacterium diphtheriae (strain ATCC 700971 / NCTC 13129 / Biotype gravis): ruvB (P61530; by sequence model)
- Corynebacterium efficiens (strain DSM 44549 / YS-314 / AJ 12310 / JCM 11189 / NBRC 100395): ruvB (Q8FPK5; by sequence model)
- Corynebacterium glutamicum (strain ATCC 13032 / DSM 20300 / JCM 1318 / BCRC 11384 / CCUG 27702 / LMG 3730 / NBRC 12168 / NCIMB 10025 / NRRL B-2784 / 534): ruvB (Q9AE09; by sequence model)
- Corynebacterium glutamicum (strain R): ruvB (A4QEN3; by sequence model)
- Corynebacterium jeikeium (strain K411): ruvB (Q4JVD9; by sequence model)
- Cosavirus A (isolate Human/Pakistan/0553/-) (HCoSV-A): (B8XTP8; curator inference)
- Costaria costata (Five-ribbed kelp) (Laminaria costata): (P30161; by similarity)
- Cottontail rabbit papillomavirus (strain Kansas) (CRPV) (Papillomavirus sylvilagi): E1 (P03112; by sequence model)
- Cottontail rabbit papillomavirus (strain Washington B) (CRPV) (Papillomavirus sylvilagi): E1 (P51894; by similarity)
- Coxiella burnetii (strain CbuG_Q212) (Coxiella burnetii (strain Q212)): ruvB (B6IYU2; by sequence model)
- Coxiella burnetii (strain CbuK_Q154) (Coxiella burnetii (strain Q154)): ruvB (B6J507; by sequence model)
- Coxiella burnetii (strain Dugway 5J108-111): ruvB (A9KF39; by sequence model)
- Coxiella burnetii (strain RSA 331 / Henzerling II): ruvB (A9N9A3; by sequence model)
- Coxiella burnetii (strain RSA 493 / Nine Mile phase I): ruvB (Q83BE0; by sequence model)
- Crassostrea virginica (Eastern oyster): (Q92193; by similarity)
- Cricetus cricetus (Black-bellied hamster): TOR1A (Q9ERA9)
- Crocodylus siamensis (Siamese crocodile): (C0HM50; by similarity)
- Crocosphaera subtropica (strain ATCC 51142 / BH68) (Cyanothece sp. (strain ATCC 51142)): ruvB (B1WP72; by sequence model)
- Cronobacter sakazakii (strain ATCC BAA-894) (Enterobacter sakazakii): ruvB (A7MEA3; by sequence model); rhlB (A7MQI2; by sequence model)
- Cryphonectria hypovirus 1 (strain EP713) (CHV-1/EP713) (Chestnut blight fungus hypovirulence-associated virus): (Q04350)
- Cryphonectria hypovirus 1 (strain Euro7) (CHV-1/Euro7) (Chestnut blight fungus hypovirulence-associated virus): (Q9YTU2)
- Cryptococcus deneoformans (strain B-3501A) (Cryptococcus neoformans var. neoformans serotype D): INO80 (P0CO17; by similarity); SWR1 (P0CO19; by similarity); KU70 (P0CO51); RAD5 (P0CQ67; physiological direction left-to-right; by similarity); TIF1 (P0CQ71); FAL1 (P0CQ73); DED1 (P0CQ75); DBP2 (P0CQ77); DBP3 (P0CQ79); DHH1 (P0CQ81); DBP4 (P0CQ83); HAS1 (P0CQ85); DBP5 (P0CQ87); PRP28 (P0CQ89); MAK5 (P0CQ91); DRS1 (P0CQ93); DBP7 (P0CQ95); SUB2 (P0CQ97); PRP5 (P0CQ99); RRP3 (P0CR01; by similarity); DBP8 (P0CR03); ROK1 (P0CR05); DBP10 (P0CR07); SPB4 (P0CR09; by similarity); DBP9 (P0CR11); MRH4 (P0CR13); RVB1 (P0CR27); RVB2 (P0CR29)
- Cryptococcus neoformans (strain H99 / ATCC 208821 / CBS 10515 / FGSC 9487) (Cryptococcus neoformans var. grubii serotype A): TEF3 (J9VQZ9; by similarity); CNAG_00483 (P48465; by similarity); VAD1 (Q58Z64)
- Cryptosporidium parvum: EIF4-A (O02494); (P26183; by similarity)
- Ctenopharyngodon idella (Grass carp) (Leuciscus idella): actb (P83751; by similarity)
- Cucumber green mottle mosaic virus (strain watermelon SH) (CGMMV): (P69514)
- Culex quinquefasciatus (Southern house mosquito) (Culex pungens): CPIJ003765 (B0W9F4; by sequence model); spn-E (B0XDC4)
- Cupriavidus metallidurans (strain ATCC 43123 / DSM 2839 / NBRC 102507 / CH34) (Ralstonia metallidurans): ruvB (Q1LRB7; by sequence model)
- Cupriavidus necator (strain ATCC 17699 / DSM 428 / KCTC 22496 / NCIMB 10442 / H16 / Stanier 337) (Ralstonia eutropha): ruvB (Q0KEC4; by sequence model)
- Cupriavidus pinatubonensis (strain JMP 134 / LMG 1197) (Cupriavidus necator (strain JMP 134)): ruvB (Q475R8; by sequence model)
- Cupriavidus taiwanensis (strain DSM 17343 / BCRC 17206 / CCUG 44338 / CIP 107171 / LMG 19424 / R1) (Ralstonia taiwanensis (strain LMG 19424)): ruvB (B2AH72; by sequence model)
- Cutibacterium acnes (strain DSM 16379 / KPA171202) (Propionibacterium acnes): ruvB (Q6A8K7; by sequence model)
- Cyanidioschyzon merolae (strain NIES-3377 / 10D) (Unicellular red alga): CYME_CMM237C (P53500; by similarity)
- Cyanothece sp. (strain PCC 7425 / ATCC 29141): ruvB (B8HY57; by sequence model)
- Cyprinus carpio (Common carp): acta1 (P53479; by similarity); actb (P83750; by similarity)
- Cytophaga hutchinsonii (strain ATCC 33406 / DSM 1761 / CIP 103989 / NBRC 15051 / NCIMB 9469 / D465): ruvB (Q11Y53; by sequence model)
- Dasypus novemcinctus (Nine-banded armadillo): CFTR (Q07E42; physiological direction left-to-right; by similarity)
- Daucus carota (Wild carrot): (P23343; by similarity); (P23344; by similarity)
- Debaryomyces hansenii (strain ATCC 36239 / CBS 767 / BCRC 21394 / JCM 1990 / NBRC 0083 / IGC 2968) (Yeast) (Torulaspora hansenii): DBP8 (Q6BGU8); INO80 (Q6BGY8; by similarity); HAS1 (Q6BH93); RBV1 (Q6BI60); RAD5 (Q6BIP2; physiological direction left-to-right; by similarity); DHH1 (Q6BJX6); SWR1 (Q6BKC2; by similarity); DBP7 (Q6BKH3); DBP10 (Q6BL34); DBP9 (Q6BLM5); PRP28 (Q6BLU9); SUB2 (Q6BME5); PRP5 (Q6BML1); ROK1 (Q6BP45); DBP6 (Q6BPT8); RRP3 (Q6BQ61; by similarity); DBP5 (Q6BRE4); MPH1 (Q6BRF0; by similarity); TIF1 (Q6BRN4); PEX6 (Q6BS73; physiological direction left-to-right; by similarity); RVB2 (Q6BSB8); SPB4 (Q6BSM3; by similarity); FAL1 (Q6BT27); DRS1 (Q6BTL5); DED1 (Q6BU54); MAK5 (Q6BV58); MRH4 (Q6BV94); DBP4 (Q6BXG0); DBP2 (Q6BY27); DBP3 (Q6BZ77); CHL1 (Q6BZD9; by similarity); KAR2 (Q6BZH1; by similarity)
- Dechloromonas aromatica (strain RCB): ruvB (Q478E5; by sequence model)
- Deformed wing virus (DWV): (Q8B3M2; by similarity)
- Dehalococcoides mccartyi (strain ATCC BAA-2100 / JCM 16839 / KCTC 5957 / BAV1): ruvB (A5FRK7; by sequence model)
- Dehalococcoides mccartyi (strain ATCC BAA-2266 / KCTC 15142 / 195) (Dehalococcoides ethenogenes (strain 195)): ruvB (Q3Z8V1; by sequence model)
- Dehalococcoides mccartyi (strain CBDB1): ruvB (Q3ZWZ9; by sequence model)
- Deinococcus geothermalis (strain DSM 11300 / CIP 105573 / AG-3a): ruvB (Q1J1C7; by sequence model)
- Delftia acidovorans (strain DSM 14801 / SPH-1): ruvB (A9BUG8; by sequence model)
- Dengue virus type 1 (strain Brazil/97-11/1997) (DENV-1): (P27909)
- Dengue virus type 1 (strain Nauru/West Pac/1974) (DENV-1): (P17763)
- Dengue virus type 1 (strain Singapore/S275/1990) (DENV-1): (P33478)
- Dengue virus type 2 (isolate Thailand/0168/1979) (DENV-2): (P14337)
- Dengue virus type 2 (strain 16681-PDK53) (DENV-2): (P29991)
- Dengue virus type 2 (strain Jamaica/1409/1983) (DENV-2): (P07564)
- Dengue virus type 2 (strain Peru/IQT2913/1996) (DENV-2): (Q9WDA6)
- Dengue virus type 2 (strain Puerto Rico/PR159-S1/1969) (DENV-2): (P12823)
- Dengue virus type 2 (strain Thailand/16681/1984) (DENV-2): (P29990)
- Dengue virus type 2 (strain Tonga/EKB194/1974) (DENV-2): (P27914)
- Dengue virus type 3 (strain China/80-2/1980) (DENV-3): (Q99D35)
- Dengue virus type 3 (strain Martinique/1243/1999) (DENV-3): pol (Q6YMS3)
- Dengue virus type 3 (strain Philippines/H87/1956) (DENV-3): (P27915)
- Dengue virus type 3 (strain Singapore/8120/1995) (DENV-3): (Q5UB51)
- Dengue virus type 3 (strain Sri Lanka/1266/2000) (DENV-3): pol (Q6YMS4)
- Dengue virus type 4 (strain Dominica/814669/1981) (DENV-4): (P09866)
- Dengue virus type 4 (strain Philippines/H241/1956) (DENV-4): (Q58HT7)
- Dengue virus type 4 (strain Singapore/8976/1995) (DENV-4): (Q5UCB8)
- Dengue virus type 4 (strain Thailand/0348/1991) (DENV-4): (Q2YHF0)
- Dengue virus type 4 (strain Thailand/0476/1997) (DENV-4): (Q2YHF2)
- Desulfitobacterium hafniense (strain DSM 10664 / DCB-2): ruvB (B8FQV5; by sequence model); addA (B8FXD7; by sequence model)
- Desulfitobacterium hafniense (strain Y51): ruvB (Q24UN7; by sequence model); addA (Q24WW8; by sequence model)
- Desulforamulus reducens (strain ATCC BAA-1160 / DSM 100696 / MI-1) (Desulfotomaculum reducens): addA (A4J4E3; by sequence model); ruvB (A4J537; by sequence model)
- Desulforapulum autotrophicum (strain ATCC 43914 / DSM 3382 / VKM B-1955 / HRM2) (Desulfobacterium autotrophicum): ruvB (C0QKP4; by sequence model)
- Desulforudis audaxviator (strain MP104C): addA (B1I493; by sequence model)
- Desulfosudis oleivorans (strain DSM 6200 / JCM 39069 / Hxd3) (Desulfococcus oleovorans): ruvB (A8ZUH7; by sequence model)
- Diatraea saccharalis densovirus (DsDNV): NS1 (O71153; by similarity)
- Dibothriocephalus dendriticus (Tapeworm) (Diphyllobothrium dendriticum): ACT2 (P53456; by similarity); ACT3 (P53457; by similarity); ACT5 (P53458; by similarity); ACT6 (P53459; by similarity); ACT1 (P68556; by similarity)
- Dichelobacter nodosus (strain VCS1703A): ruvB (A5EXH6; by sequence model)
- Dictyocaulus viviparus (Bovine lungworm): (Q24733; by similarity)
- Dictyostelium discoideum (Social amoeba): repB (O00835; by similarity); act18 (P07828; by similarity); act3 (P07829; by similarity); act1 (P07830; by similarity); ddx51 (Q54BD6); ddx5 (Q54CD6); helA (Q54CD8); ddx17 (Q54CE0); mcm5 (Q54CP4; physiological direction left-to-right; by similarity); pex6 (Q54CS8; physiological direction left-to-right; by similarity); rad50 (Q54CS9; by similarity); bcsl1b (Q54DY9; physiological direction left-to-right; by similarity); ddx6 (Q54E49); ddx55 (Q54EC2); dhx8 (Q54F05); ascc3 (Q54G57; by similarity); pex1 (Q54GX5; physiological direction left-to-right; by similarity); act10 (Q54GX7; by similarity); act28 (Q54HE7; by similarity); act27 (Q54HE9; by similarity); act25 (Q54HF0; by similarity); act24 (Q54HF1; by similarity); bcs1la (Q54HY8; physiological direction left-to-right; by similarity); upf1 (Q54I89; by similarity); ddx42 (Q54IV3); ddx41 (Q54KG1); act29 (Q54L54; by similarity); ku70 (Q54MA9); dhx16 (Q54MH3); dhx15 (Q54NJ4; by similarity); vps4 (Q54PT2); ddx10 (Q54Q94); ddx3 (Q54QS3); ddx18 (Q54S03); ddx24 (Q54TD7); helC (Q54TF8); ddx27 (Q54TJ4); rvb2 (Q54UW5); rio1 (Q54VD8; by similarity); ddx56 (Q54VF1); ddx47 (Q54VT4); DDB_G0278493 (Q54Y03; by sequence model); helB2 (Q54Y81); ddx20 (Q54ZI9); helB1 (Q553B1); act22 (Q553U6; by similarity); act17 (Q554S6; by similarity); ddx49 (Q55BR9); ddx1 (Q55CP6; physiological direction left-to-right; by similarity); act26 (Q55CU2; by similarity); tifA (Q55D61); act23 (Q55EU6; by similarity); repD (Q55G81; by similarity); nsfA (Q75JI3); wrnip1 (Q75JU2; by similarity); ddx31 (Q869P0; physiological direction left-to-right; by similarity); mcm6 (Q86B14; physiological direction left-to-right; by similarity); ddx52 (Q86IZ9)
- Didelphis virginiana (North American opossum) (Didelphis marsupialis virginiana): CFTR (Q2QL74; physiological direction left-to-right; by similarity)
- Dolichospermum flosaquae (Anabaena flos-aquae): gvpN (P55150; by similarity)
- Drosophila ananassae (Fruit fly): spn-E (B3M383); okr (B3MMA5; physiological direction left-to-right; by similarity); GF20802 (B3MSG8; by sequence model)
- Drosophila erecta (Fruit fly): okr (B3NAN8; physiological direction left-to-right; by similarity); GG18780 (B3NSW1; by sequence model); spn-E (B3P3W1)
- Drosophila grimshawi (Hawaiian fruit fly) (Idiomyia grimshawi): okr (B4JCS7; physiological direction left-to-right; by similarity); GH24089 (B4JNS2; by sequence model); spn-E (B4JT42)
- Drosophila mojavensis (Fruit fly): spn-E (B4K5R2); okr (B4KHL5; physiological direction left-to-right; by similarity); GI15901 (B4L1Z2; by sequence model)
- Drosophila persimilis (Fruit fly): spn-E (B4GEU5); okr (B4GS98; physiological direction left-to-right; by similarity); GL14463 (B4GU19; by sequence model)
- Drosophila pseudoobscura pseudoobscura (Fruit fly): GA22038 (Q295E6; by similarity); spn-E (Q296Q5); pont (Q29AK9; by similarity); rept (Q29DI0; by similarity); GA17940 (Q29FS3; by sequence model); Mcm6 (Q29JI9; physiological direction left-to-right; by similarity); okr (Q29KH2; physiological direction left-to-right; by similarity)
- Drosophila sechellia (Fruit fly): spn-E (B4HLH4); GM12432 (B4I0K4; by sequence model)
- Drosophila simulans (Fruit fly): Act88F (P83968; by similarity)
- Drosophila virilis (Fruit fly): spn-E (B4LX81); GJ16649 (B4M891; by sequence model); okr (B4M9A8; physiological direction left-to-right; by similarity); Ddx1 (Q24731; physiological direction left-to-right; by similarity)
- Drosophila willistoni (Fruit fly): okr (B4MX21; physiological direction left-to-right; by similarity); spn-E (B4NBB0); GK24923 (B4NDG5; by sequence model)
- Drosophila yakuba (Fruit fly): okr (B4NXB8; physiological direction left-to-right; by similarity); spn-E (B4PRJ9); GE16425 (B4PZB4; by sequence model)
- Dunaliella bioculata (Green alga): CA1 (P54209)
- Eastern equine encephalitis virus (EEEV) (Eastern equine encephalomyelitis virus): (Q66580; by similarity)
- Eastern equine encephalitis virus (strain Florida 91-469) (EEEV) (Eastern equine encephalomyelitis virus): (Q4QXJ8; by similarity)
- Eastern equine encephalitis virus (strain PE-0.0155) (EEEV) (Eastern equine encephalomyelitis virus): (Q306W6; by similarity)
- Eastern equine encephalitis virus (strain PE-3.0815) (EEEV) (Eastern equine encephalomyelitis virus): (Q306W8; by similarity)
- Echinococcus granulosus (Hydatid tapeworm): ACTI (P35432; by similarity); ACTII (Q03341; by similarity); ACTIII (Q03342; by similarity); GRP78 (Q24798; by similarity)
- Echinococcus multilocularis (Fox tapeworm): GRP78 (Q24895; by similarity)
- Ectopseudomonas mendocina (strain ymp) (Pseudomonas mendocina): ruvB (A4XRS1; by sequence model)
- Edge Hill virus (EHV): (C8XPB2)
- Edwardsiella ictaluri (strain 93-146): ruvB (C5B9T2; by sequence model)
- Ehrlichia canis (strain Jake): ruvB (Q3YRD9; by sequence model)
- Ehrlichia chaffeensis (strain ATCC CRL-10679 / Arkansas): rho1 (P0CH92; by sequence model); rho2 (P0CH93; by sequence model); ruvB (Q2GHE3; by sequence model)
- Ehrlichia ruminantium (strain Gardel): ruvB (Q5FG39; by sequence model)
- Ehrlichia ruminantium (strain Welgevonden): ruvB (Q5HAK4; by sequence model)
- Ehrlichia sennetsu (strain ATCC VR-367 / Miyayama) (Neorickettsia sennetsu): ruvB (Q2GDJ0; by sequence model)
- Eidolon helvum bat coronavirus CMR704-P12 (Ei-BatCoV_C704): rep (A0A2Z4EVM4; by similarity)
- Eilat virus (EILV): (J9U6E6; by similarity)
- Encephalitozoon cuniculi (strain GB-M1) (Microsporidian parasite): DHH1 (Q8SQK9); TIF1 (Q8SQM5); DBP4 (Q8SR01); SPB4 (Q8SR49; by similarity); RRP3 (Q8SR63; by similarity); DBP2 (Q8SRB2); RAD50 (Q8SRK6; by similarity); CDC48 (Q8SSJ5; by similarity); SSL2 (Q8SSK1; by similarity); RVB1 (Q8STP2); RVB2 (Q8SU27); RIO1 (Q8SVI7; by similarity); ECU01_0460 (Q8SWN8; by similarity)
- Encephalomyocarditis virus: (P03304; curator inference)
- Encephalomyocarditis virus (strain Rueckert) (EMCV): (Q66765; curator inference)
- Encephalomyocarditis virus (strain emc-b nondiabetogenic): (P17593; curator inference)
- Encephalomyocarditis virus (strain emc-d diabetogenic): (P17594; curator inference)
- Entamoeba histolytica (strain ATCC 30459 / HM-1:IMSS / ABRM): EHI_107290 (P11426; by similarity); MCM3 (Q24849; by similarity)
- Enterobacter sp. (strain 638): ruvB (A4WBL8; by sequence model); rhlB (A4WG30; by sequence model)
- Enterobacteria phage P4 (Bacteriophage P4): Alpha (P10277)
- Enterobacteria phage T3 (Bacteriophage T3): 4 (P20315; by sequence model)
- Enterococcus faecalis (strain ATCC 700802 / V583): addA (Q836J8; by sequence model); ruvB (Q839T5; by sequence model)
- Enterocytozoon bieneusi (strain H348) (Microsporidian parasite): SSL2 (A9CRJ7; by similarity)
- Equus caballus (Horse): HSPA8 (A2Q0Z1; by similarity); HSPA5 (P16392; by similarity); ACTB (P60708; by similarity); CFTR (Q2QLA3; physiological direction left-to-right; by similarity); HSP90AA1 (Q9GKX7; by similarity)
- Eremothecium gossypii (strain ATCC 10895 / CBS 109.51 / FGSC 9923 / NRRL Y-1056) (Yeast) (Ashbya gossypii): PEX6 (Q74Z13; physiological direction left-to-right; by similarity); INO80 (Q74Z27; by similarity); HAS1 (Q74Z73); DBP9 (Q74ZC1); SPB4 (Q750F8; by similarity); CHL1 (Q750G3; by similarity); MSS116 (Q750Q4); RVB1 (Q750R1); DBP6 (Q751D1); RAD5 (Q753V5; physiological direction left-to-right; by similarity); DBP7 (Q754J2); PRP5 (Q754U8); DBP3 (Q755A5); MRH4 (Q755C5); RVB2 (Q755G5); DBP2 (Q755N4); FAL1 (Q755W0); DBP8 (Q756G5); MAK5 (Q757I6); DBP10 (Q757U8); SWR1 (Q759G7; by similarity); SUB2 (Q759L6); MPH1 (Q75AA7; by similarity); ROK1 (Q75AE1); DED1 (Q75B50); TIF1 (Q75BL8); DHH1 (Q75BS4); DBP5 (Q75C39); DBP4 (Q75C76); KAR2 (Q75C78; by similarity); ACT1 (Q75D00; by similarity); SSB1 (Q75E44; by similarity); TEF3 (Q75EV6; by similarity); RRP3 (Q75EW9; by similarity); DRS1 (Q75F95)
- Erwinia tasmaniensis (strain DSM 17950 / CFBP 7177 / CIP 109463 / NCPPB 4357 / Et1/99): rhlB (B2VG58; by sequence model); ruvB (B2VJ95; by sequence model)
- Erythrobacter litoralis (strain HTCC2594): ruvB (Q2N814; by sequence model)
- Escherichia coli (strain 55989 / EAEC): ruvB (B7L7R3; by sequence model); ravA (B7L896; by sequence model); rhlB (B7L8B6; by sequence model)
- Escherichia coli (strain ATCC 8739 / DSM 1576 / NBRC 3972 / NCIMB 8545 / WDCM 00012 / Crooks): rhlB (B1IWC0; by sequence model); ravA (B1IWZ2; by sequence model); ruvB (B1J0M8; by sequence model)
- Escherichia coli (strain K12 / DH10B): rhlB (B1X9Z4; by sequence model); ruvB (B1XHC8; by sequence model)
- Escherichia coli (strain K12 / MC4100 / BW2952): ruvB (C4ZQE4; by sequence model); ravA (C4ZZ24; by sequence model); rhlB (C4ZZ48; by sequence model)
- Escherichia coli (strain SE11): rhlB (B6I4B6; by sequence model); ruvB (B6IBT9; by sequence model)
- Escherichia coli (strain SMS-3-5 / SECEC): ruvB (B1LD11; by sequence model); ravA (B1LL73; by sequence model); rhlB (B1LLV3; by sequence model)
- Escherichia coli (strain UTI89 / UPEC): rhlB (Q1R4F9; by sequence model); ravA (Q1R4I6; by sequence model); ruvB (Q1RAS4; by sequence model)
- Escherichia coli O127:H6 (strain E2348/69 / EPEC): recG (B7UM74; by similarity); ravA (B7UML1; by sequence model); rhlB (B7UMN5; by sequence model); ruvB (B7USN7; by sequence model)
- Escherichia coli O139:H28 (strain E24377A / ETEC): ruvB (A7ZMY4; by sequence model); ravA (A7ZTV7; by sequence model); rhlB (A7ZTY2; by sequence model)
- Escherichia coli O157:H7: ruvB (P0A813; by sequence model); ettA (P0A9W4; by sequence model); dnaC (P0AEF2; physiological direction left-to-right; by similarity); rho (P0AG32; by sequence model); dnaB (Q8X5V3; by similarity); dinG (Q8X7X9; by sequence model); deaD (Q8XA87; by sequence model); rhlB (Q8XAT4; by sequence model); ravA (Q8XAX4; by sequence model); recG (Q8XD86; by similarity)
- Escherichia coli O157:H7 (strain EC4115 / EHEC): ruvB (B5YR05; by sequence model); ravA (B5YY04; by sequence model); rhlB (B5YY28; by sequence model)
- Escherichia coli O17:K52:H18 (strain UMN026 / ExPEC): ruvB (B7NBL1; by sequence model); ravA (B7NF62; by sequence model); rhlB (B7NF85; by sequence model)
- Escherichia coli O1:K1 / APEC: ruvB (A1AC21; by sequence model); ravA (A1AHS6; by sequence model); rhlB (A1AHV0; by sequence model)
- Escherichia coli O45:K1 (strain S88 / ExPEC): ruvB (B7MBR9; by sequence model); ravA (B7MGG6; by sequence model); rhlB (B7MGJ1; by sequence model)
- Escherichia coli O6:H1 (strain CFT073 / ATCC 700928 / UPEC): ettA (A0A0H2VFI8; by sequence model); rhlB (P0A8J9; by sequence model); deaD (P0A9P7; by sequence model); dnaC (P0AEF1; physiological direction left-to-right; by similarity); rho (P0AG31; by sequence model); dnaB (Q8FB22; by similarity); ravA (Q8FBS5; by sequence model); ruvB (Q8FGR3; by sequence model); dinG (Q8FJN1; by sequence model)
- Escherichia coli O6:K15:H31 (strain 536 / UPEC): rhlB (Q0TAU3; by sequence model); ravA (Q0TAW3; by sequence model); ruvB (Q0TGX2; by sequence model)
- Escherichia coli O7:K1 (strain IAI39 / ExPEC): ravA (B7NR48; by sequence model); ruvB (B7NS58; by sequence model); rhlB (B7NTG2; by sequence model)
- Escherichia coli O8 (strain IAI1): ruvB (B7M2F1; by sequence model); ravA (B7M5A2; by sequence model); rhlB (B7M5C7; by sequence model)
- Escherichia coli O81 (strain ED1a): rhlB (B7MR01; by sequence model); ruvB (B7MVZ1; by sequence model); ravA (B7N2I5; by sequence model)
- Escherichia coli O9:H4 (strain HS): ruvB (A8A160; by sequence model); rhlB (A8A6N4; by sequence model)
- Escherichia fergusonii (strain ATCC 35469 / DSM 13698 / CCUG 18766 / IAM 14443 / JCM 21226 / LMG 7866 / NBRC 102419 / NCTC 12128 / CDC 0568-73): ruvB (B7LPI4; by sequence model); rhlB (B7LU75; by sequence model)
- Escherichia phage D108 (Bacteriophage D108): B (P13771; by similarity)
- Escherichia phage T5 (Enterobacteria phage T5): D10 (P11107)
- Euplotes crassus: (P20360; by similarity)
- European elk papillomavirus (EEPV): E1 (P11328; by sequence model)
- Exiguobacterium artemiae (strain DSM 17290 / CCUG 55495 / CIP 109462 / JCM 13490 / 255-15) (Exiguobacterium sibiricum): ruvB (B1YJR1; by sequence model); addA (B1YKM8; by sequence model)
- Exiguobacterium sp. (strain ATCC BAA-1283 / AT1b): ruvB (C4L523; by sequence model)
- Exophiala dermatitidis (Black yeast-like fungus) (Wangiella dermatitidis): (Q8X119; by similarity)
- Faba bean necrotic yellows C1 alphasatellite (FBNYC1A): C1 (Q66862)
- Faba bean necrotic yellows C11 alphasatellite (FBNYC11A): C1 (O91254)
- Faba bean necrotic yellows C7 alphasatellite (FBNYC7A): C7 (Q9WIK0)
- Faba bean necrotic yellows C9 alphasatellite (FBNYC9A): C9 (P0CK60)
- Faba bean necrotic yellows virus (isolate Egyptian EV1-93) (FBNYV): DNA-R (Q9WIJ5)
- Faba bean necrotic yellows virus (isolate Syrian SV292-88) (FBNYV): DNA-R (O39828)
- Feline coronavirus (strain FIPV WSU-79/1146) (FCoV): rep (Q98VG9)
- Feline panleukopenia virus (FPV): NS1 (P06431; by similarity)
- Feline panleukopenia virus (strain 193) (FPV): NS1 (P24842; by similarity)
- Felis catus (Cat) (Felis silvestris catus): ALPL (Q29486; physiological direction left-to-right; by similarity)

Enzyme classification: EC 3.6.4.10, non-chaperonin molecular chaperone ATPase; EC 3.6.4.12, DNA helicase; EC 3.6.4.13, RNA helicase; EC 3.6.4.6, vesicle-fusing ATPase; EC 3.6.4.7, peroxisome-assembly ATPase; EC 5.6.2.3, DNA 5'-3' helicase; EC 5.6.2.4, DNA 3'-5' helicase; EC 5.6.2.5, RNA 5'-3' helicase; EC 5.6.2.6, RNA 3'-5' helicase
Gene Ontology function: GO:0016887 ATP hydrolysis activity
Cross-references: EcoCyc ATPASE-RXN; MetaCyc ATPASE-RXN; KEGG R00086
Comment: Possibly: RHEA:13065 part of RHEA:20988
Rhea entry RHEA:13065. (part 4 of 7)
